# CMP-N-acetylneuraminate + G00837 <=> CMP + G00251
KEGG reaction R05906

Equation
CMP-N-acetylneuraminate + G00837 <=> CMP + G00251

Enzymes
2.4.99.2 Transferred to (EC 2.4.3.1)
